Regulon: CitR regulon
Organism: Bacillus subtilis subsp. subtilis str. 168
Source: RegPrecise 3
Regulator type: Transcription factor
Regulation mode: repressor
Size: 2 genes in 2 operons
Method: comparative genomics reconstruction; positions are relative to the first gene's start codon
Biological process: Citrate metabolism
Regulator family: LysR
Regulator locus tag: BSU09430
Regulog: CitR - Bacillales

Regulated operons:
Operon citA
  Site: TGATTAATATTTTTAATTA at -94 (score 6.5)
  citA (BSU09440): Citrate synthase (si) (EC 2.3.3.1)
Operon citR
  Site: TAATTAAAAATATTAATCA at -33 (score 6.5)
  citR (BSU09430): Transcriptional regulator of citrate synthase, LysR family
